DNA damage-induced KLF6-RPB1 pathway causes a transcriptional switch to sustain tubular dedifferentiation and promote failed recovery and fibrosis
The KL6F-RPB1 pathway – setting the transcriptional stage for failed tubular recovery. Volker Vallon, et al. J Am Soc Nephrol. 2025 Oct 01;36(10). PMC12499607, F1

In the murine model of Balkan nephropathy, the naturally occurring toxic aristolochic acid I (AAI) is systemically injected and primarily taken up into proximal tubule cells by basolateral organic anion transporters OAT1 and OAT3. This is followed by DNA adduct formation, DNA injury response, and direct cytotoxic effects of AAI to cause cell injury and reactive upregulation of KLF6 expression. KLF6 facilitates failed injury recovery by inhibiting catabolism of branched chain amino acids (BCAA)4 or, as shown now7, by inducing the expression of RNA polymerase II (RNAPII) subunit 2 (Polr2a/RPB1), causing a possible persistent stalling of RNAPII. This seems to reprogram transcription and thereby trap proximal tubular cells with DNA damage in a dedifferentiated state that enhances fibrosis. Suggesting potential for translation, individuals with diabetic kidney disease also show an association between kidney DNA damage and RPB1 expression. See text for more details

Possible Homo sapiens genes, matched automatically to the figure's text: POLR2A, SLC6A19, KLF6
